MNXR162518: 3 hydroxyacyl Coa dehydratase 3R 3 hydroxynonanoyl CoA

Reaction: 3 Hydroxynonanoyl CoA = Nona 2 enoyl CoA + H2O
Not balanced or not checked.
Compounds:
- 3 Hydroxynonanoyl CoA (MNXM1092449; biggM:R_3hnonacoa)
- Nona 2 enoyl CoA (MNXM1093436; biggM:nona2coa)
- H2O (WATER; mnx:WATER), H2O, charge 0, SMILES [H]O[H]

The same reaction in each source database:
- BiGG RECOAH10 (3 hydroxyacyl Coa dehydratase 3R 3 hydroxynonanoyl CoA): H2O H2O + Nona 2 enoyl CoA = 3 Hydroxynonanoyl CoA
